CLEC4G: pathway-derived functional interactions
Reactome functional interaction network. Organism: Homo sapiens.

- CLEC4G is functionally linked, without direction, to [same complex, shared input] PILRA.